MNXR114440: pyruvate:(E)-oct-2-enal acetaldehydetransferase (decarboxylating)

Reaction: (2E)-octenal (MNXM1108145) + H(+) (MNXM1) + pyruvate (MNXM23) = CO2 (MNXM13) + (S)-3-acetyloctanal (MNXM146335)
Mass and charge balanced.
Compounds:
- (2E)-octenal (MNXM1108145; chebi:61748), C8H14O, charge 0, SMILES CCCCC/C=C/C=O
- H(+) (MNXM1; mnx:PROTON), H, charge 1, SMILES [H+]
- pyruvate (MNXM23; chebi:15361), C3H3O3, charge -1, SMILES CC(=O)C(=O)[O-]
- CO2 (MNXM13; chebi:16526), CO2, charge 0, SMILES O=C=O
- (S)-3-acetyloctanal (MNXM146335; chebi:82759), C10H18O2, charge 0, SMILES CCCCC[C@@H](CC=O)C(C)=O
EC numbers: 2.2.1.12 (3-acetyloctanal synthase)

The same reaction in each source database:
- KEGG R11141 (pyruvate:(E)-oct-2-enal acetaldehydetransferase (decarboxylating)): Pyruvate + trans-2-Octenal <=> (S)-3-Acetyloctanal + CO2
- MetaCyc RXN-15769: pyruvate + trans-2-octenal + H+ => (S)-3-acetyloctanal + CO2
- Rhea 42832: (2E)-octenal + pyruvate + H(+) = (S)-3-acetyloctanal + CO2
- ModelSEED rxn42928: Pyruvate + H+ + (E)-oct-2-enal = CO2 + (S)-3-acetyloctanal
